Reaction: maltopentaose + alpha-D-glucose = maltohexaose + H2O
Mass and charge balanced.
Compounds:
- maltopentaose (MNXM1092277; chebi:62006), C30H52O26, charge 0, SMILES O=C[C@H](O)[C@@H](O)[C@H](O[C@H]1O[C@H](CO)[C@@H](O[C@H]2O[C@H](CO)[C@@H](O[C@H]3O[C@H](CO)[C@@H](O[C@H]4O[C@H](CO)[C@@H](O)[C@H](O)[C@H]4O)[C@H](O)[C@H]3O)[C@H](O)[C@H]2O)[C@H](O)[C@H]1O)[C@H](O)CO
- alpha-D-glucose (MNXM1105027; chebi:17925), C6H12O6, charge 0, SMILES OC[C@H]1O[C@H](O)[C@H](O)[C@@H](O)[C@@H]1O
- maltohexaose (MNXM728029; chebi:27445), C36H62O31, charge 0, SMILES O=C[C@H](O)[C@@H](O)[C@H](O[C@H]1O[C@H](CO)[C@@H](O[C@H]2O[C@H](CO)[C@@H](O[C@H]3O[C@H](CO)[C@@H](O[C@H]4O[C@H](CO)[C@@H](O[C@H]5O[C@H](CO)[C@@H](O)[C@H](O)[C@H]5O)[C@H](O)[C@H]4O)[C@H](O)[C@H]3O)[C@H](O)[C@H]2O)[C@H](O)[C@H]1O)[C@H](O)CO
- H2O (WATER; mnx:WATER), H2O, charge 0, SMILES [H]O[H]

The same reaction in each source database:
- SABIO-RK: H2O + Maltohexaose = alpha-D-Glucose + Maltopentaose

Names: alpha-glucosidase
EC numbers: 3.2.1.20 (alpha-glucosidase)
Source identifiers: SABIO-RK 11862
MetaNetX MNXR126409
